The Putative Holin (Pu-Hol) Family (TC 1.E.60)

Transporter Classification Database family. Class 1: Channels/Pores; subclass 1.E: Holins. 4 transport systems.

1.E.60.1.1  Putative holin of 45 aas and 1 TMS.
Example: Putative holin of Mycobacterium virus Acadian
Protein: G8I884 - Gp48 - Mycobacterium virus Acadian - 1 TMS

1.E.60.1.2  Putative holin of 45 aas and 1 TMS.
Example: Putative holin of Mycobacterium phage Rich
Protein: APQ42307.1 - hypothetical protein PBI_RICH_46 - Mycobacterium phage Rich - 1 TMS

1.E.60.1.3  Uncharacterized protein of 89 aas and 2 TMSs.
Example: UP of Halorientalis persicus
Protein: WP_092659633.1 - hypothetical protein - Halorientalis persicus - 2 TMS

1.E.60.1.4  Putative holin of 85 aas and 2 TMSs.
Example: Putative holin of Halogranum amylolyticum
Protein: WP_089826698.1 - hypothetical protein - Halogranum amylolyticum - 2 TMS